# malonyl-CoA
Type: small molecule
Organism: Homo sapiens
Identifier: CHEBI:15531

Targets:
1. malonyl-CoA (small molecule) down-regulates CPT1A by binding. PMID 17452323
2. malonyl-CoA (small molecule) down-regulates the activity of CPT1A by binding. PMID 14517221
3. malonyl-CoA (small molecule) down-regulates the activity of CPT1B by binding. PMID 14517221
4. malonyl-CoA (small molecule) down-regulates the activity of CPT1C by binding. PMID 14517221
5. malonyl-CoA (small molecule) up-regulates the quantity of hexadecanoic acid (small molecule) as its precursor. PMID 15507492
6. malonyl-CoA (small molecule) up-regulates the quantity of long-chain fatty acid anion (small molecule) as its precursor. PMID 15507492